Pathway: propanoate degradation
Organism: Schizosaccharomyces pombe (strain 972 / ATCC 24843) (Fission yeast)

Class: Organic acid metabolism

Member: Mitochondrial 2-methylisocitrate lyase, gene icl2, UniProt Q9P6J1, EC 4.1.3.30
  (2S,3R)-3-hydroxybutane-1,2,3-tricarboxylate = pyruvate + succinate [RHEA:16809]
  Location: Mitochondrion matrix. Cytoplasm
